Reaction class: C5x-C8y:*-*:C5x+C8y+O5x-C8y+C8y+O1a; C5x-C8y:*-*:C5x+C8y+O5x-C8y+C8y+O1a
KEGG reaction class RC02466 (atom-type changes at the reaction centre, the different atoms and the matched atoms)

[Substrate-product pairs]
- 4,5-Dihydroxypyrene / Pyrene-4,5-dione

[Reactions]
- Pyrene-4,5-dione + NADH + H+ <=> 4,5-Dihydroxypyrene + NAD+ (R09219)
- 4,5-Dihydroxypyrene <=> Pyrene-4,5-dione (R09239)

[Pathways]
- Polycyclic aromatic hydrocarbon degradation (rn00624)
- Microbial metabolism in diverse environments (rn01120)
